L-arginine biosynthesis in Arthrobacter sp. (strain FB24)

Class: Amino-acid biosynthesis

Sub-pathway: N(2)-acetyl-L-ornithine from L-glutamate
Step 2 of 4: Acetylglutamate kinase, gene argB (Arth_1498), UniProt A0JV22, EC 2.7.2.8
  N-acetyl-L-glutamate + ATP = N-acetyl-L-glutamyl 5-phosphate + ADP [RHEA:14629]
  Location: Cytoplasm
  Evidence for the pathway: by sequence model
Step 3 of 4: N-acetyl-gamma-glutamyl-phosphate reductase, gene argC (Arth_1496), UniProt A0JV20, EC 1.2.1.38
  N-acetyl-L-glutamate 5-semialdehyde + phosphate + NADP(+) = N-acetyl-L-glutamyl 5-phosphate + NADPH + H(+) [RHEA:21588]
  Location: Cytoplasm
  Function: Catalyzes the NADPH-dependent reduction of N-acetyl-5-glutamyl phosphate to yield N-acetyl-L-glutamate 5-semialdehyde.
  Evidence for the pathway: by sequence model

Sub-pathway: carbamoyl phosphate from bicarbonate
Step 1 of 1: Carbamoyl phosphate synthase large chain, gene carB (Arth_2262), UniProt A0JX72, EC 6.3.4.16, 6.3.5.5
  hydrogencarbonate + L-glutamine + 2 ATP + H2O = carbamoyl phosphate + L-glutamate + 2 ADP + phosphate + 2 H(+) [RHEA:18633]
  hydrogencarbonate + NH4(+) + 2 ATP = carbamoyl phosphate + 2 ADP + phosphate + 2 H(+) [RHEA:18029]
  Cofactors: Mg(2+), Mn(2+)
  Evidence for the pathway: by sequence model

Sub-pathway: L-arginine from L-ornithine and carbamoyl phosphate
Step 2 of 3: Argininosuccinate synthase, gene argG (Arth_1502), UniProt A0JV26, EC 6.3.4.5
  L-citrulline + L-aspartate + ATP = 2-(N(omega)-L-arginino)succinate + AMP + diphosphate + H(+) [RHEA:10932]
  Location: Cytoplasm
  Evidence for the pathway: by sequence model
